Relations of Homo sapiens FUS in Comparative Toxicogenomics Database, through Pathway Commons
Pathway Commons computed the links between genes from records about chemicals. Many just mean that two genes share a chemical or a treatment in the cited papers.

FUS controls consumption of diquat [PMID 29419416]; paraquat [PMID 29419416].
FUS has its expression controlled by NOG [PMID 27188386].
FUS has its state changed by AQP9 [PMID 28798983, 31585128]; FLG [PMID 28525834, 31745603]; OGA; SLC3A1 [PMID 18845132, 31585128]; UGT2B15 [PMID 31745603, 33113465].
FUS is affected by (Z)-3-butylidenephthalide [PMID 23770345]; 14-Deoxy-11,12-didehydroandrographolide [PMID 22101062]; 2,2',4,4'-Tetrabromodiphenyl ether [PMID 19095052, 31675489]; 2,4,6-tribromophenol [PMID 31675489]; 2,4-dibromophenyl 2,4,6-tribromophenyl ether [PMID 31675489]; 3,3',5,5'-tetrabromobisphenol A [PMID 31675489]; 4,4'-sulfonyldiphenol [PMID 31945527, 34186270]; Butylparaben [PMID 17121429]; Copper [PMID 20931265, 20971185]; FR900359 [PMID 37730182]; Selenium [PMID 19244175]; Vitamin E [PMID 19244175]; acrolein [PMID 32699268]; aflatoxin B1 [PMID 19770486, 22100608, 27153756, 33354967]; all-trans-retinoic acid [PMID 16249480]; alpha-pinene [PMID 32699268]; aristolochic acid A [PMID 33212167]; benzo[a]pyrene [PMID 19770486, 20106945, 21632981, 27901495]; benzo[a]pyrene diol epoxide I [PMID 20018196]; bisphenol A [PMID 20170705, 21786754, 25181051, 29275510, 30903817, 32145629 and 3 more]; cadmium atom [PMID 21120746]; cadmium dichloride [PMID 30998937]; caffeine [PMID 35688186]; calcitriol [PMID 21592394]; cisplatin [PMID 27594783].
FUS is affected by coumarin [PMID 35688186]; curcumin [PMID 17198877, 17999991]; cyclosporin A [PMID 21632981, 25562108]; diazinon [PMID 22964155]; disodium selenite [PMID 31585128]; dorsomorphin [PMID 27188386]; entinostat [PMID 27188386]; enzyme inhibitor [PMID 23301498]; ethyl methanesulfonate [PMID 23649840]; formaldehyde [PMID 20655997]; graphene oxide [PMID 33219560]; iron dichloride [PMID 35984750]; ivermectin [PMID 32959892]; lead(0) [PMID 19921347]; leflunomide [PMID 28988120]; methotrexate [PMID 24449571]; methylparaben [PMID 17121429, 31745603]; naphthalene [PMID 14595851]; nickel sulfate [PMID 18651567]; ozone [PMID 32699268]; paracetamol [PMID 21420995]; perfluorohexanesulfonic acid [PMID 25812627, 37995155]; perfluorononanoic acid [PMID 25812627]; perfluorooctane-1-sulfonic acid [PMID 25812627]; perfluorooctanoic acid [PMID 25812627, 36326898].
FUS is affected by ribonucleotide; selenic acid [PMID 31585128]; selenomethionine [PMID 31585128]; silicon dioxide [PMID 23806026, 25895662]; sodium arsenite [PMID 29319823]; succimer [PMID 26378955]; tamoxifen [PMID 16202921]; testosterone [PMID 21592394]; thiosemicarbazone [PMID 20931265]; trichostatin A [PMID 27188386]; valproic acid [PMID 23179753]; volatile organic compound [PMID 32699268].
FUS is in a complex with TUBA4A.